D-arabinono-1,4-lactone oxidase
Rhea reaction RHEA:23756

Enzyme classification: EC 1.1.3.37, D-arabinono-1,4-lactone oxidase
Equation: D-arabinono-1,4-lactone + O2 = dehydro-D-arabinono-1,4-lactone + H2O2 + H(+)
Participants:
- D-arabinono-1,4-lactone: CHEBI:16292; formula C5H8O5, charge 0; SMILES O=C1O[C@H](CO)[C@@H](O)[C@@H]1O
- O2 [dioxygen]: CHEBI:15379; formula O2, charge 0; SMILES O=O
- dehydro-D-arabinono-1,4-lactone [dehydro-D-arabinono-1,4-lactone(1−)]: CHEBI:58277; formula C5H5O5, charge -1; SMILES O=C1O[C@H](CO)C([O-])=C1O
- H2O2 [hydrogen peroxide]: CHEBI:16240; formula H2O2, charge 0; SMILES OO
- H(+) [hydron]: CHEBI:15378; formula H, charge 1; SMILES [H+]
Reaction SMILES (left to right): O=C1O[C@H](CO)[C@@H](O)[C@@H]1O.O=O>>O=C1O[C@H](CO)C([O-])=C1O.[H]OO[H].[H+]
Status: approved, chemically balanced.
Gene Ontology function: GO:0003885 D-arabinono-1,4-lactone oxidase activity
Cross-references: MetaCyc 1.1.3.37-RXN; KEGG R02715

Enzymes curated in Swiss-Prot (9 proteins, 9 organisms):
- Candida albicans (strain SC5314 / ATCC MYA-2876) (Yeast): ALO1, D-arabinono-1,4-lactone oxidase (O93852; physiological direction left-to-right; experimental; PMID:7957197)
- Saccharomyces cerevisiae (strain ATCC 204508 / S288c) (Baker's yeast): ALO1, D-arabinono-1,4-lactone oxidase (P54783; experimental; PMID:10094636)
- Candida glabrata (strain ATCC 2001 / BCRC 20586 / JCM 3761 / NBRC 0622 / NRRL Y-65 / CBS 138) (Yeast) (Nakaseomyces glabratus): ALO1, D-arabinono-1,4-lactone oxidase (Q6FS20)
- Debaryomyces hansenii (strain ATCC 36239 / CBS 767 / BCRC 21394 / JCM 1990 / NBRC 0083 / IGC 2968) (Yeast) (Torulaspora hansenii): ALO1, D-arabinono-1,4-lactone oxidase (Q6BZA0)
- Eremothecium gossypii (strain ATCC 10895 / CBS 109.51 / FGSC 9923 / NRRL Y-1056) (Yeast) (Ashbya gossypii): ALO1, D-arabinono-1,4-lactone oxidase (Q752Y3)
- Kluyveromyces lactis (strain ATCC 8585 / CBS 2359 / DSM 70799 / NBRC 1267 / NRRL Y-1140 / WM37) (Yeast) (Candida sphaerica): ALO1, D-arabinono-1,4-lactone oxidase (Q6CSY3)
- Neurospora crassa (strain ATCC 24698 / 74-OR23-1A / CBS 708.71 / DSM 1257 / FGSC 987): alo-1, Putative D-arabinono-1,4-lactone oxidase (Q7SGY1)
- Schizosaccharomyces pombe (strain 972 / ATCC 24843) (Fission yeast): alo1, D-arabinono-1,4-lactone oxidase (Q9HDX8)
- Yarrowia lipolytica (strain CLIB 122 / E 150) (Yeast) (Candida lipolytica): ALO1, D-arabinono-1,4-lactone oxidase (Q6CG88)

Literature: PMID:10094636, PMID:7957197, PMID:10508108
